regulator of G-protein signaling
KEGG ortholog K16449
Symbol: RGS

## Functional classification
- KEGG Orthology (KO) > Not Included in Pathway or Brite > Unclassified: signaling and cellular processes > Signaling proteins

## Genes in model organisms
- Homo sapiens (human): RGS19, RGS17, RGS21, RGS1, RGS4, RGS7, RGS10, RGS12, RGS13, RGS16, RGS18, RGS5, RGS8, RGS20, RGS11, RGS6
- Mus musculus (house mouse): Rgs16, Rgs4, Rgs5, Rgs7, Rgs13, Rgs1, Rgs6, Rgs11, Rgs19, Rgs17, Rgs20, Rgs21, Rgs18, Rgs8, Rgs10, Rgs12
- Drosophila melanogaster (fruit fly): CG42450, Dhit, loco, RSG7
- Caenorhabditis elegans (nematode): rgs-1, eat-16, rgs-6, rgs-2, egl-10, rgs-7, rgs-4
- Arabidopsis thaliana (thale cress): RGS1
- Rattus norvegicus (rat): Rgs21, Rgs18, Rgs4, Rgs17, Rgs16, Rgs20, Rgs13, Rgs1, Rgs10, Rgs11, Rgs12, Rgs5, Rgs6, Rgs7, Rgs8, Rgs19
- Danio rerio (zebrafish): rgs13a, si:ch211-117l17.6, rgs19, rgs7b, rgs12b, rgs20, rgs17, rgs8, rgs7a, rgs3a, rgs5b, si:ch211-152p11.4, rgs1, rgs11, si:ch211-196h16.12, rgs6, rgs16, rgs4, rgs12a, rgs5a, rgs18, rgs13b

## References
- Hunt TW et al. RGS10 is a selective activator of G alpha i GTPase activity. Nature 383:175-7 (1996) PMID:8774883
- Chen CK et al. RGS-r, a retinal specific RGS protein, binds an intermediate conformation of transducin and enhances recycling. Proc Natl Acad Sci U S A 93:12885-9 (1996) PMID:8917514
- Saitoh O et al. RGS8 accelerates G-protein-mediated modulation of K+ currents. Nature 390:525-9 (1997) PMID:9394004
- Snow BE et al. GTPase activating specificity of RGS12 and binding specificity of an alternatively spliced PDZ (PSD-95/Dlg/ZO-1) domain. J Biol Chem 273:17749-55 (1998) PMID:9651375
- Saitoh O et al. RGS7 and RGS8 differentially accelerate G protein-mediated modulation of K+ currents. J Biol Chem 274:9899-904 (1999) doi:10.1074/jbc.274.14.9899
- Reif K and Cyster JG. RGS molecule expression in murine B lymphocytes and ability to down-regulate chemotaxis to lymphoid chemokines. J Immunol 164:4720-9 (2000) doi:10.4049/jimmunol.164.9.4720
- Park IK et al. Molecular cloning and characterization of a novel regulator of G-protein signaling from mouse hematopoietic stem cells. J Biol Chem 276:915-23 (2001) doi:10.1074/jbc.M005947200
- Huang JP et al. Cooperative control between AtRGS1 and AtHXK1 in a WD40-repeat protein pathway in Arabidopsis thaliana. Front Plant Sci 6:851 (2015) doi:10.3389/fpls.2015.00851
